SynGO synapse annotation of Crtac1
GO-CAM causal activity model. Organism: Mus musculus.
Rationale: Figure 2: "To investigate the function of LOTUS in synapse formation, we measured the synaptic density via simultaneous immunostaining of the postsynaptic marker PSD-95 and the presynaptic marker Bassoon in cultured hippocampal neurons. The number of positive staining deposits was measured (Fig. 2a - d). The number of synapses was decreased in LOTUS-KO mice compared with WT mice (Fig. 2e). These data suggest that LOTUS contributes to synapse formation in cultured hippocampal neurons." Figure 3: "Mice in which dendritic spines can be visualized were created using Thy1-EGFP mice. Thus, the spine density of EGFP-positive dendrites was examined in the hippocampus of adult Thy1-EGFP WT and Thy1-EGFP LOTUS-KO mice. The apical dendritic spine density in hippocampal CA1 pyramidal neurons was significantly decreased in LOTUS-KO mice compared with WT mice. In particular, the number of mushroom-type and thin-type spines was significantly decreased in LOTUS-KO mice. However, no difference was observed in the number of stubby-type spines in these mice (Fig. 3a,b). Similarly, the same measurement was performed in basal dendrite, which yielded similar results to those obtained for apical dendrites (Fig. 3c,d). These results indicate that loss of LOTUS reduces the number of thin and mushroom-type spines in hippocampal CA1 pyramidal neurons, as well as the total spine density, suggesting that LOTUS may contribute to hippocampal synapse formation." note that LOTUS is an alias for gene CRTAC1, PSD-95 is an alias for gene DLG4.. Experimental description: M&M: "C57BL/6 J mice were purchased from Charles River Co. (Japan, Inc.), and the lotus/crtac1b gene knockout mice (Acc. No. CDB0599K" "Cell culture of hippocampal neurons The hippocampal nerve cell primary culture method was partially modified from the original protocol35. The hippocampus was excised from embryos (E17.5) of WT and LOTUS-KO mice."

Annotated activities:
1. activity of Crtac1 [cell-based assay, confocal microscopy, knockout: PMID 33658590]
   part of: regulation of synapse assembly (occurs in glutamatergic synapse (part of hippocampal formation)) [PMID 33658590]

Gene products: Crtac1